RPS6KA2 (ribosomal protein S6 kinase A2)
Homo sapiens, iPTMnet

Substrates (phosphorylation sites) (6):
- RPS6KA2 (ribosomal protein S6 kinase A2): S218 (HPRD); T222 (HPRD); PMID 17192257
- CEBPB (CCAAT enhancer binding protein beta): S321 (neXtProt); PMID 20351173
- NFKBIA (NFKB inhibitor alpha): S32 (SIGNOR); PMID 20385620
- CREB1 (cAMP responsive element binding protein 1): S133 (HPRD); PMID 11175347, 11698596, 8688081, 9687510, 9829964
- L1CAM (L1 cell adhesion molecule): S1152 (HPRD); PMID 8663493
- BAD (BCL2 associated agonist of cell death): S118 (HPRD); S75 (HPRD); S118 (SIGNOR); S75 (SIGNOR); PMID 10837486, 10949026, 18669648, 18707149, 20166139, 10521512, 10880354, 12897128, 9381178, 19282669
